Text mining of the figure suggests these Homo sapiens genes: ATF6, TXNIP, NLRP3, IL1B, BAX

Caption: The Chronic effect of exercise on the ER stress-associated apoptosis and inflammation. Regular exercise reduces phosphorylation of the three ER stress sensors and inhibits or decreases ER stress-associated apoptosis and inflammation signaling pathways. Exercise training ameliorates ER stress-mediated CHOP signaling, in turn reducing apoptosis. Exercise training also reduces IRE1α-mediated p38 MAPK/JNK and NF-κB-associated inflammasome regulating the expression of caspase-1, IL-1β, IL-6, and MCP-1, mitigates the IRE1α/TRAF2/ASK1 complex that links to caspase-12, and mediates apoptosis in cardiovascular disease. As a result, these signaling pathways systemically mediate eNOS expression through the decreased apoptosis and inflammation, which increase NO bioavailability and improve endothelial function. The yellow arrows represent the exercise-induced changes in ER stress-mediated apoptosis and inflammatory pathway.
Paper: The Role of Endoplasmic Reticulum Stress in Cardiovascular Disease and Exercise. Junyoung Hong, et al. Int J Vasc Med. 2017;2017:2049217. PMC5569752, F2
Pathway figure: Chronic effect of exercise on the ER stress-associated apoptosis and inflammation
